# Escherichia phage methyltransferase
KEGG ortholog K21507
Symbol: dmt
EC: 2.1.1.-
